Ortholog: pyrogallol-phloroglucinol isomerase large subunit
KEGG ortholog K00539
Symbol: athL
EC: 5.4.4.9

[Reactions catalysed]
  1,2,3-Trihydroxybenzene <=> Phloroglucinol (R04297)

[Pathways]
  Aminobenzoate degradation (map00627)
  Microbial metabolism in diverse environments (map01120)

[Functional classification]
  Enzymes > 5. Isomerases > 5.4  Intramolecular transferases > 5.4.4  Transferring hydroxy groups > 5.4.4.9  pyrogallol-phloroglucinol isomerase

[Cross-references]
  COG: COG0243
  GO: 0018706
  TC: 5.A.3.7

[References]
  Reichenbecher W et al. One molecule of molybdopterin guanine dinucleotide is associated with each subunit of the heterodimeric Mo-Fe-S protein transhydroxylase of Pelobacter  acidigallici as determined by SDS/PAGE and mass spectrometry. Eur J Biochem 237:406-13 (1996) PMID:8647079
  Messerschmidt A et al. Crystal structure of pyrogallol-phloroglucinol transhydroxylase, an Mo enzyme capable of intermolecular hydroxyl transfer between phenols. Proc Natl Acad Sci U S A 101:11571-6 (2004) doi:10.1073/pnas.0404378101
